ZNF277 (Homo sapiens): relations recorded in Comparative Toxicogenomics Database
Pathway Commons computed the links between genes from records about chemicals. Many just mean that two genes share a chemical or a treatment in the cited papers.

ZNF277 has its expression controlled by PIK3CA [PMID 20453058].
ZNF277 has its state changed by AQP7 [PMID 11972053, 32406909]; AQP9 [PMID 11972053, 19341753, 32406909]; AS3MT [PMID 28537708, 32406909]; CTSL [PMID 23968587, 32406909]; GSTO1 [PMID 16930657, 32406909]; PNP [PMID 12928150, 19248796, 32406909]; SLCO1B1 [PMID 16479312, 32406909].
ZNF277 is affected by 17beta-estradiol [PMID 31614463]; Enterolactone [PMID 19167446]; Gold [PMID 25523186]; Lactic Acid [PMID 30851411]; Resveratrol [PMID 23557933]; aflatoxin B1 [PMID 22100608, 27153756]; all-trans-retinoic acid [PMID 33167477]; aristolochic acid A [PMID 33212167]; arsenite(3-) [PMID 32406909]; benzo[a]pyrene [PMID 32234424]; bisphenol A [PMID 31601247]; cadmium atom [PMID 35301059]; cisplatin [PMID 21603599]; cobalt dichloride [PMID 19320972, 19376846]; copper(II) oxide [PMID 22077320]; copper(II) sulfate [PMID 19549813]; coumestrol [PMID 19167446]; cyclosporin A [PMID 25562108]; dicrotophos [PMID 28302478]; ethyl methanesulfonate [PMID 23649840]; melphalan [PMID 22363485]; methyl methanesulfonate [PMID 23649840, 26011545]; methylmercury chloride [PMID 28001369]; niclosamide [PMID 36318118]; paracetamol [PMID 29067470].
ZNF277 is affected by perfluorooctane-1-sulfonic acid [PMID 27153767]; ribonucleotide; sodium arsenite [PMID 28595984, 34032870]; sunitinib [PMID 31533062]; torcetrapib [PMID 23228038]; trichostatin A [PMID 24935251, 28542535]; valproic acid [PMID 22083351, 25979313, 29154799]; vorinostat [PMID 22083351].
ZNF277 is in a complex with G3BP1.